Caption: The synthesis of compatible compounds and signaling molecules integrating into plant metabolism. Depending on the respective genetic potential, plants differ in the expression of metabolic pathways. Moreover, these preferences may vary during a plant’s life cycle. This has consequences for the preferences to produce individual compounds such as compatible solutes, hormones, and other signaling molecules. Levels of these molecules depend on both availabilities of substrates (precursors) and the activities of enzymes involved in biosynthesis.
Paper: Metabolic Pathway of Natural Antioxidants, Antioxidant Enzymes and ROS Providence. Bernhard Huchzermeyer, et al. Antioxidants (Basel). 2022 Apr;11(4):761. PMC9025363, F5
Pathway figure: Metabolic Pathway of Natural Antioxidants, Antioxidant Enzymes and ROS Providence
